Curated chemical-gene interactions, Comparative Toxicogenomics Database
Organism: Homo sapiens

Interactions in context:
- the compound inhibits the reaction [Diethylhexyl Phthalate results in increased expression of ALOX5 mRNA] (PMID 35818422)
- [Diethylhexyl Phthalate co-treated with the compound] results in increased expression of ALOX5 mRNA (PMID 35818422)
- [Diethylhexyl Phthalate co-treated with the compound] results in decreased expression of APOL3 mRNA (PMID 35818422)
- [Diethylhexyl Phthalate co-treated with the compound] results in increased expression of BLNK mRNA (PMID 35818422)
- [Diethylhexyl Phthalate co-treated with the compound] results in increased expression of BMP2 mRNA (PMID 35818422)
- the compound inhibits the reaction [Diethylhexyl Phthalate results in increased expression of C3 mRNA] (PMID 35818422)
- [Diethylhexyl Phthalate co-treated with the compound] results in increased expression of C3 mRNA (PMID 35818422)
- [Diethylhexyl Phthalate co-treated with the compound] results in decreased expression of C4B mRNA (PMID 35818422)
- [Diethylhexyl Phthalate co-treated with the compound] results in decreased expression of C5AR1 mRNA (PMID 35818422)
- [Diethylhexyl Phthalate co-treated with the compound] results in increased expression of CCL25 mRNA (PMID 35818422)
- the compound inhibits the reaction [Diethylhexyl Phthalate results in increased expression of CCR6 mRNA] (PMID 35818422)
- [Diethylhexyl Phthalate co-treated with the compound] results in increased expression of CCR6 mRNA (PMID 35818422)
- the compound inhibits the reaction [Diethylhexyl Phthalate results in decreased expression of CD14 mRNA] (PMID 35818422)
- [Diethylhexyl Phthalate co-treated with the compound] results in decreased expression of CD14 mRNA (PMID 35818422)
- [Diethylhexyl Phthalate co-treated with the compound] results in decreased expression of CD40 mRNA (PMID 35818422)
- [Diethylhexyl Phthalate co-treated with the compound] results in decreased expression of CD96 mRNA (PMID 35818422)
- the compound inhibits the reaction [Diethylhexyl Phthalate results in decreased expression of CHI3L1 mRNA] (PMID 35818422)
- [Diethylhexyl Phthalate co-treated with the compound] results in decreased expression of CLEC7A mRNA (PMID 35818422)
- [Diethylhexyl Phthalate co-treated with the compound] results in decreased expression of CMKLR1 mRNA (PMID 35818422)
- [Diethylhexyl Phthalate co-treated with the compound] results in decreased expression of CRH mRNA (PMID 35818422)
- [Diethylhexyl Phthalate co-treated with the compound] results in decreased expression of CSF1R mRNA (PMID 35818422)
- [Diethylhexyl Phthalate co-treated with the compound] results in increased expression of CXCL3 mRNA (PMID 35818422)
- the compound inhibits the reaction [Diethylhexyl Phthalate results in increased expression of CXCL5 mRNA] (PMID 35818422)
- [the compound co-treated with U 0126] inhibits the reaction [[cadmium sulfate results in increased abundance of Cadmium] which results in increased expression of CXCL8 mRNA] (PMID 36090678)
- the compound inhibits the reaction [[cadmium sulfate results in increased abundance of Cadmium] which results in increased expression of CXCL8 mRNA] (PMID 36090678)
- the compound inhibits the reaction [Diethylhexyl Phthalate results in decreased expression of CYP4F11 mRNA] (PMID 35818422)
- [Diethylhexyl Phthalate co-treated with the compound] results in increased expression of CYP4F11 mRNA (PMID 35818422)
- the compound inhibits the reaction [Diethylhexyl Phthalate results in decreased expression of F2 mRNA] (PMID 35818422)
- [Diethylhexyl Phthalate co-treated with the compound] results in increased expression of F2 mRNA (PMID 35818422)
- [Diethylhexyl Phthalate co-treated with the compound] results in decreased expression of FFAR2 mRNA (PMID 35818422)
- [the compound co-treated with U 0126] inhibits the reaction [[cadmium sulfate results in increased abundance of Cadmium] which results in increased expression of FOS mRNA] (PMID 36090678)
- the compound inhibits the reaction [[cadmium sulfate results in increased abundance of Cadmium] which results in increased expression of FOS mRNA] (PMID 36090678)
- the compound inhibits the reaction [[cadmium sulfate results in increased abundance of Cadmium] which results in increased phosphorylation of FOS protein] (PMID 36090678)
- [Diethylhexyl Phthalate co-treated with the compound] results in decreased expression of GATA3 mRNA (PMID 35818422)
- the compound inhibits the reaction [Diethylhexyl Phthalate results in decreased expression of HCK mRNA] (PMID 35818422)
- [Diethylhexyl Phthalate co-treated with the compound] results in decreased expression of HCK mRNA (PMID 35818422)
- the compound inhibits the reaction [Diethylhexyl Phthalate results in decreased expression of HFE mRNA] (PMID 35818422)
- [Diethylhexyl Phthalate co-treated with the compound] results in increased expression of HFE mRNA (PMID 35818422)
- the compound inhibits the reaction [Diethylhexyl Phthalate results in decreased expression of HP mRNA] (PMID 35818422)
- the compound inhibits the reaction [Diethylhexyl Phthalate results in decreased expression of HPR mRNA] (PMID 35818422)
- the compound inhibits the reaction [Diethylhexyl Phthalate results in decreased expression of HRH4 mRNA] (PMID 35818422)
- [Diethylhexyl Phthalate co-treated with the compound] results in decreased expression of HRH4 mRNA (PMID 35818422)
- the compound inhibits the reaction [Diethylhexyl Phthalate results in increased expression of IL17B mRNA] (PMID 35818422)
- [Diethylhexyl Phthalate co-treated with the compound] results in increased expression of IL1RAP mRNA (PMID 35818422)
- the compound inhibits the reaction [Diethylhexyl Phthalate results in decreased expression of IL20RB mRNA] (PMID 35818422)
- [Diethylhexyl Phthalate co-treated with the compound] results in decreased expression of IL27 mRNA (PMID 35818422)
- [Diethylhexyl Phthalate co-treated with the compound] results in decreased expression of IL31RA mRNA (PMID 35818422)
- the compound inhibits the reaction [Diethylhexyl Phthalate results in decreased expression of IL34 mRNA] (PMID 35818422)
- [Diethylhexyl Phthalate co-treated with the compound] results in decreased expression of IL34 mRNA (PMID 35818422)
- [the compound co-treated with U 0126] inhibits the reaction [[cadmium sulfate results in increased abundance of Cadmium] which results in increased expression of IL6 mRNA] (PMID 36090678)
- the compound inhibits the reaction [[cadmium sulfate results in increased abundance of Cadmium] which results in increased expression of IL6 mRNA] (PMID 36090678)
- [the compound co-treated with U 0126] inhibits the reaction [[cadmium sulfate results in increased abundance of Cadmium] which results in increased expression of JUN mRNA] (PMID 36090678)
- the compound inhibits the reaction [[cadmium sulfate results in increased abundance of Cadmium] which results in increased expression of JUN mRNA] (PMID 36090678)
- the compound inhibits the reaction [[cadmium sulfate results in increased abundance of Cadmium] which results in increased phosphorylation of JUN protein] (PMID 36090678)
- the compound inhibits the reaction [Diethylhexyl Phthalate results in increased expression of LBP mRNA] (PMID 35818422)
- the compound inhibits the reaction [Diethylhexyl Phthalate results in decreased expression of LY75 mRNA] (PMID 35818422)
- [Diethylhexyl Phthalate co-treated with the compound] results in decreased expression of LY75 mRNA (PMID 35818422)
- the compound inhibits the reaction [Diethylhexyl Phthalate results in decreased expression of LY96 mRNA] (PMID 35818422)
- the compound inhibits the reaction [[cadmium sulfate results in increased abundance of Cadmium] which results in increased phosphorylation of MAP2K4 protein] (PMID 36090678)
- the compound inhibits the reaction [[cadmium sulfate results in increased abundance of Cadmium] which results in increased phosphorylation of MAPK1 protein] (PMID 36090678)
- the compound inhibits the reaction [Diethylhexyl Phthalate results in increased phosphorylation of MAPK1 protein] (PMID 35818422)
- the compound inhibits the reaction [[cadmium sulfate results in increased abundance of Cadmium] which results in increased phosphorylation of MAPK3 protein] (PMID 36090678)
- the compound inhibits the reaction [Diethylhexyl Phthalate results in increased phosphorylation of MAPK3 protein] (PMID 35818422)
- the compound inhibits the reaction [Diethylhexyl Phthalate results in increased expression of MEFV mRNA] (PMID 35818422)
- the compound inhibits the reaction [[cadmium sulfate results in increased abundance of Cadmium] which results in increased expression of MMP2 mRNA] (PMID 36090678)
- the compound inhibits the reaction [bisphenol A results in increased expression of MMP9 mRNA] (PMID 33437163)
- the compound inhibits the reaction [bisphenol A results in increased expression of MMP9 protein] (PMID 33437163)
- the compound inhibits the reaction [Diethylhexyl Phthalate results in increased expression of MYD88 mRNA] (PMID 35818422)
- [Diethylhexyl Phthalate co-treated with the compound] results in decreased expression of MYD88 mRNA (PMID 35818422)
- the compound inhibits the reaction [Diethylhexyl Phthalate results in decreased expression of MYLK3 mRNA] (PMID 35818422)
- [Diethylhexyl Phthalate co-treated with the compound] results in decreased expression of NFKBID mRNA (PMID 35818422)
- [Diethylhexyl Phthalate co-treated with the compound] results in decreased expression of NLRP9 mRNA (PMID 35818422)
- the compound inhibits the reaction [Diethylhexyl Phthalate results in increased expression of PF4V1 mRNA] (PMID 35818422)
- the compound inhibits the reaction [Diethylhexyl Phthalate results in decreased expression of PSTPIP1 mRNA] (PMID 35818422)
- the compound inhibits the reaction [bisphenol A results in increased expression of PTGS2 mRNA] (PMID 33437163)
- the compound inhibits the reaction [bisphenol A results in increased expression of PTGS2 protein] (PMID 33437163)
- the compound inhibits the reaction [Diethylhexyl Phthalate results in increased expression of PTGS2 mRNA] (PMID 35818422)
- the compound inhibits the reaction [Diethylhexyl Phthalate results in increased expression of PTGS2 protein] (PMID 35818422)
- the compound inhibits the reaction [bisphenol A affects the localization of RELA protein] (PMID 33437163)
- the compound inhibits the reaction [Diethylhexyl Phthalate affects the localization of RELA protein] (PMID 35818422)
- [Diethylhexyl Phthalate co-treated with the compound] results in increased expression of S100A8 mRNA (PMID 35818422)
- the compound inhibits the reaction [Diethylhexyl Phthalate results in decreased expression of SERPINA3 mRNA] (PMID 35818422)
- the compound inhibits the reaction [Diethylhexyl Phthalate results in decreased expression of SERPINF2 mRNA] (PMID 35818422)
- [Diethylhexyl Phthalate co-treated with the compound] results in decreased expression of SIGLEC1 mRNA (PMID 35818422)
- [Diethylhexyl Phthalate co-treated with the compound] results in decreased expression of TACR1 mRNA (PMID 35818422)
- [Diethylhexyl Phthalate co-treated with the compound] results in decreased expression of TLR1 mRNA (PMID 35818422)
- [Diethylhexyl Phthalate co-treated with the compound] results in decreased expression of TLR5 mRNA (PMID 35818422)
- [Diethylhexyl Phthalate co-treated with the compound] results in increased expression of TNFRSF1B mRNA (PMID 35818422)
- the compound inhibits the reaction [Diethylhexyl Phthalate results in increased expression of TNFRSF4 mRNA] (PMID 35818422)
- the compound inhibits the reaction [Diethylhexyl Phthalate results in increased expression of TNIP3 mRNA] (PMID 35818422)
- [Diethylhexyl Phthalate co-treated with the compound] results in increased expression of UCN mRNA (PMID 35818422)
- the compound inhibits the reaction [Diethylhexyl Phthalate results in increased expression of and results in increased secretion of VEGFA protein] (PMID 35818422)
- [Diethylhexyl Phthalate co-treated with the compound] results in decreased expression of VNN1 mRNA (PMID 35818422)
- the compound inhibits the reaction [Diethylhexyl Phthalate results in decreased expression of XCL1 mRNA] (PMID 35818422)

Effects on cell and tissue processes:
- the compound inhibits the reaction [bisphenol A results in increased cell migration], in A549 Cells (PMID 33437163)
- the compound inhibits the reaction [[cadmium sulfate results in increased abundance of Cadmium] which results in decreased cellular metabolic process], in A549 Cells (PMID 36090678)
- the compound inhibits the reaction [[bisphenol A affects protein import into nucleus] which results in increased import of RELA protein], in A549 Cells (PMID 33437163)
- the compound inhibits the reaction [[Diethylhexyl Phthalate affects protein import into nucleus] which results in increased import of RELA protein], in Endometrium, Cell Line, Tumor (PMID 35818422)
- the compound inhibits the reaction [[bisphenol A affects reactive oxygen species metabolic process] which results in increased abundance of Reactive Oxygen Species], in A549 Cells (PMID 33437163)
- the compound inhibits the reaction [[[cadmium sulfate results in increased abundance of Cadmium] which results in increased reactive oxygen species metabolic process] which results in increased abundance of Reactive Oxygen Species], in A549 Cells (PMID 36090678)

Compound: Asian ginseng (MeSH C000713447)
